(5Z)-hexadecenoyl-CoA + O2 = (2E,5Z)-hexadecadienoyl-CoA + H2O2
Rhea reaction RHEA:87107

Left side:
- (5Z)-hexadecenoyl-CoA [(5Z)-hexadec-5-enoyl-CoA(4−)]: CHEBI:232908; formula C37H60N7O17P3S, charge -4; SMILES CCCCCCCCCC/C=C\CCCC(=O)SCCNC(=O)CCNC(=O)[C@H](O)C(C)(C)COP(=O)([O-])OP(=O)([O-])OC[C@H]1O[C@@H](n2cnc3c(N)ncnc32)[C@H](O)[C@@H]1OP(=O)([O-])[O-]
- O2 [dioxygen]: CHEBI:15379; formula O2, charge 0; SMILES O=O
Right side:
- (2E,5Z)-hexadecadienoyl-CoA [(2E,5Z)-hexadecadi-2,5-enoyl-CoA(4−)]: CHEBI:232910; formula C37H58N7O17P3S, charge -4; SMILES CCCCCCCCCC/C=C\C/C=C/C(=O)SCCNC(=O)CCNC(=O)[C@H](O)C(C)(C)COP(=O)([O-])OP(=O)([O-])OC[C@H]1O[C@@H](n2cnc3c(N)ncnc32)[C@H](O)[C@@H]1OP(=O)([O-])[O-]
- H2O2 [hydrogen peroxide]: CHEBI:16240; formula H2O2, charge 0; SMILES OO
Reaction SMILES (left to right): CCCCCCCCCC/C=C\CCCC(=O)SCCNC(=O)CCNC(=O)[C@H](O)C(C)(C)COP(=O)([O-])OP(=O)([O-])OC[C@H]1O[C@@H](N2C=NC3=C2N=CN=C3N)[C@H](O)[C@@H]1OP(=O)([O-])[O-].O=O>>CCCCCCCCCC/C=C\C/C=C/C(=O)SCCNC(=O)CCNC(=O)[C@H](O)C(C)(C)COP(=O)([O-])OP(=O)([O-])OC[C@H]1O[C@@H](N2C=NC3=C2N=CN=C3N)[C@H](O)[C@@H]1OP(=O)([O-])[O-].[H]OO[H]
Status: preliminary, chemically balanced.
Comment: Inferred from experimental evidence in parent RHEA:78851.
Specific form of: a long-chain 2,3-saturated fatty acyl-CoA + O2 = a long-chain (2E)-enoyl-CoA + H2O2 (RHEA:78851)

Enzymes curated in Swiss-Prot (7 proteins, 7 organisms):
- Bos taurus (Bovine): ACOX1, Peroxisomal acyl-coenzyme A oxidase 1 (Q3SZP5; physiological direction left-to-right; by similarity)
- Cavia porcellus (Guinea pig): ACOX1, Peroxisomal acyl-coenzyme A oxidase 1 (Q9Z1N0; physiological direction left-to-right; by similarity)
- Homo sapiens (Human): ACOX1, Peroxisomal acyl-coenzyme A oxidase 1 (Q15067; physiological direction left-to-right; curator inference; PMID:17458872)
- Mus musculus (Mouse): Acox1, Peroxisomal acyl-coenzyme A oxidase 1 (Q9R0H0; physiological direction left-to-right; by similarity)
- Phascolarctos cinereus (Koala): ACOX1, Peroxisomal acyl-coenzyme A oxidase 1 (Q8HYL8; physiological direction left-to-right; by similarity)
- Pongo abelii (Sumatran orangutan) (Pongo pygmaeus abelii): ACOX1, Peroxisomal acyl-coenzyme A oxidase 1 (Q5RC19; physiological direction left-to-right; by similarity)
- Rattus norvegicus (Rat): Acox1, Peroxisomal acyl-coenzyme A oxidase 1 (P07872; physiological direction left-to-right; by similarity)

Literature: PMID:16826508
